Ligand: MRS4625
Type: synthetic organic

Targets:
1. P2Y14 receptor [P2RY14] (antagonist, selective; pIC50 7.6; human; PMID 32551012)
2. P2Y14 receptor [P2ry14] (antagonist, selective; pIC50 7.5; mouse; PMID 32551012)